# PEMT (Phosphatidylethanolamine N-methyltransferase, Q9UBM1, 1), Homo sapiens

Lipid metabolism enzyme curated in SwissLipids (SLP:000001199). Curated reactions: 1.

- 1,2-di-(9Z-octadecenoyl)-sn-glycero-3-phospho-N-methylethanolamine + S-adenosyl-L-methionine => 1,2-di-(9Z-octadecenoyl)-sn-glycero-3-phospho-N,N-dimethylethanolamine + S-adenosyl-L-homocysteine + H+ [RHEA:46113]